Zymomonas mobilis ZM4 (BioModels BIOMD0000001088): Valine, leucine and isoleucine biosynthesis
Organism: Zymomonas mobilis
18 reactions and 12 genes.
The model assigns no subsystems; reactions are grouped by the KEGG pathway of their KEGG reaction, so a group may be only a fragment of its pathway.

- L-Threonine; 2-Amino-3-hydroxybutyric acid -> Ammonia; NH3 + 2-Oxobutanoate; 2-Ketobutyric acid; 2-Oxobutyric acid; 2-Oxobutyrate; 2-Oxobutanoic acid; alpha-Ketobutyric acid; alpha-Ketobutyrate in the cytoplasm. threonine dehydratase (EC 4.3.1.19), encoded by Q5NN11.
- Pyruvate; Pyruvic acid; 2-Oxopropanoate; 2-Oxopropanoic acid; Pyroracemic acid + H+;Hydron + 2-Oxobutanoate; 2-Ketobutyric acid; 2-Oxobutyric acid; 2-Oxobutyrate; 2-Oxobutanoic acid; alpha-Ketobutyric acid; alpha-Ketobutyrate -> CO2; Carbon dioxide + (S)-2-Aceto-2-hydroxybutanoate; (S)-2-Hydroxy-2-ethyl-3-oxobutanoate in the cytoplasm. acetolactate synthase I/M/MI large subunit AND acetolactate synthase I/III small subunit (EC 2.2.1.6), encoded by Q5NPP9 and Q5NNE7 and Q5NNE6.
- CO2; Carbon dioxide + (S)-2-Acetolactate; (S)-2-Hydroxy-2-methyl-3-oxobutanoate; (2S)-2-Hydroxy-2-methyl-3-oxobutanoate -> 2 Pyruvate; Pyruvic acid; 2-Oxopropanoate; 2-Oxopropanoic acid; Pyroracemic acid + H+;Hydron in the cytoplasm. acetolactate synthase I/M/MI large subunit AND acetolactate synthase I/III small subunit (EC 2.2.1.6), encoded by Q5NPP9 and Q5NNE7 and Q5NNE6.
- H+;Hydron + (R)-2-Methylmalate; (R)-2-Methylmalic acid; (R)-Citramalate; (R)-Citramalic acid; (R)-alpha-Hydroxypyrotartaric acid; D-Citramalate; D-Citramalic acid; D-alpha-Hydroxypyrotartaric acid; (2R)-2-Hydroxy-2-methylbutanedioate -> H2O;Water + 2-Methylmaleate; Citraconate; Citraconic acid; Methylmaleic acid in the cytoplasm. 3-isopropylmalate or (R)-2-methylmalate dehydratase large AND small subunit (EC 4.2.1.33, 4.2.1.35), encoded by Q5NRC5 and Q5NRC4.
- H2O;Water + Acetyl-CoA; Acetyl coenzyme A + 3-Methyl-2-oxobutanoic acid; 3-Methyl-2-oxobutyric acid; 3-Methyl-2-oxobutanoate; 2-Oxo-3-methylbutanoate; 2-Oxoisovalerate; 2-Oxoisopentanoate; alpha-Ketovaline; 2-Ketovaline; 2-Keto-3-methylbutyric acid -> CoA; Coenzyme A; CoA-SH + H+;Hydron + alpha-Isopropylmalate; (2S)-2-Isopropylmalate; (2S)-2-Hydroxy-2-isopropylsuccinic acid; 2-Isopropylmalic acid; 3-Carboxy-3-hydroxy-4-methylpentanoate; 3-Carboxy-3-hydroxyisocaproate in the cytoplasm. 2-isopropylmalate synthase (EC 2.3.3.13), encoded by Q5NP33.
- H+;Hydron + (S)-2-Acetolactate; (S)-2-Hydroxy-2-methyl-3-oxobutanoate; (2S)-2-Hydroxy-2-methyl-3-oxobutanoate <-> 3-Hydroxy-3-methyl-2-oxobutanoic acid; 3-Hydroxy-3-methyl-2-oxobutanoate; 2-Oxo-3-hydroxyisovalerate in the cytoplasm. ketol-acid reductoisomerase (EC 1.1.1.86), encoded by Q9X5F8.
- NADPH; TPNH; Reduced nicotinamide adenine dinucleotide phosphate + 3-Hydroxy-3-methyl-2-oxobutanoic acid; 3-Hydroxy-3-methyl-2-oxobutanoate; 2-Oxo-3-hydroxyisovalerate <-> NADP+; NADP; Nicotinamide adenine dinucleotide phosphate; beta-Nicotinamide adenine dinucleotide phosphate; TPN; Triphosphopyridine nucleotide; beta-NADP+ + (R)-2,3-Dihydroxy-3-methylbutanoate; (R)-2,3-Dihydroxy-isovalerate; (R)-2,3-Dihydroxy-isovaleric acid; (2R)-2,3-Dihydroxy-3-methylbutanoate in the cytoplasm. ketol-acid reductoisomerase (EC 1.1.1.86), encoded by Q9X5F8.
- NADPH; TPNH; Reduced nicotinamide adenine dinucleotide phosphate + (R)-3-Hydroxy-3-methyl-2-oxopentanoate <-> NADP+; NADP; Nicotinamide adenine dinucleotide phosphate; beta-Nicotinamide adenine dinucleotide phosphate; TPN; Triphosphopyridine nucleotide; beta-NADP+ + (R)-2,3-Dihydroxy-3-methylpentanoate; (R)-2,3-Dihydroxy-3-methylvalerate; (2R,3R)-2,3-Dihydroxy-3-methylpentanoate in the cytoplasm. ketol-acid reductoisomerase (EC 1.1.1.86), encoded by Q9X5F8.
- (R)-2,3-Dihydroxy-3-methylpentanoate; (R)-2,3-Dihydroxy-3-methylvalerate; (2R,3R)-2,3-Dihydroxy-3-methylpentanoate -> H2O;Water + (S)-3-Methyl-2-oxopentanoic acid; (S)-3-Methyl-2-oxopentanoate; (3S)-3-Methyl-2-oxopentanoic acid; (3S)-3-Methyl-2-oxopentanoate in the cytoplasm. dihydroxy-acid dehydratase (EC 4.2.1.9), encoded by Q5NLJ4.
- H2O;Water + 2-Methylmaleate; Citraconate; Citraconic acid; Methylmaleic acid -> D-erythro-3-Methylmalate; (2R,3S)-3-Methylmalate in the cytoplasm. 3-isopropylmalate or (R)-2-methylmalate dehydratase large AND small subunit (EC 4.2.1.33, 4.2.1.35), encoded by Q5NRC5 and Q5NRC4.
- NAD+; NAD; Nicotinamide adenine dinucleotide; DPN; Diphosphopyridine nucleotide; Nadide; beta-NAD+ + D-erythro-3-Methylmalate; (2R,3S)-3-Methylmalate -> NADH; DPNH; Reduced nicotinamide adenine dinucleotide + CO2; Carbon dioxide + 2 H+;Hydron + 2-Oxobutanoate; 2-Ketobutyric acid; 2-Oxobutyric acid; 2-Oxobutyrate; 2-Oxobutanoic acid; alpha-Ketobutyric acid; alpha-Ketobutyrate in the cytoplasm. 3-isopropylmalate dehydrogenase (EC 1.1.1.85), encoded by Q5NPQ9.
- H+;Hydron + (S)-2-Aceto-2-hydroxybutanoate; (S)-2-Hydroxy-2-ethyl-3-oxobutanoate <-> (R)-3-Hydroxy-3-methyl-2-oxopentanoate in the cytoplasm. ketol-acid reductoisomerase (EC 1.1.1.86), encoded by Q9X5F8.
- H+;Hydron + (2S)-2-Isopropyl-3-oxosuccinate;3-Carboxy-4-methyl-2-oxopentanoate;2-Oxo-4-methyl-3-carboxypentanoate -> CO2; Carbon dioxide + 4-Methyl-2-oxopentanoate; 2-Oxoisocaproate in the cytoplasm. 2-Oxo-4-methyl-3-carboxypentanoate decarboxylation (SPONTANEOUS), no gene assigned.
- L-Glutamate; L-Glutamic acid; L-Glutaminic acid; Glutamate + 4-Methyl-2-oxopentanoate; 2-Oxoisocaproate <-> 2-Oxoglutarate; Oxoglutaric acid; 2-Ketoglutaric acid; alpha-Ketoglutaric acid + L-Leucine; 2-Amino-4-methylvaleric acid; (2S)-alpha-2-Amino-4-methylvaleric acid; (2S)-alpha-Leucine in the cytoplasm. branched-chain amino acid aminotransferase (EC 2.6.1.42), encoded by Q5NP23 or Q5NRB5.
- L-Glutamate; L-Glutamic acid; L-Glutaminic acid; Glutamate + (S)-3-Methyl-2-oxopentanoic acid; (S)-3-Methyl-2-oxopentanoate; (3S)-3-Methyl-2-oxopentanoic acid; (3S)-3-Methyl-2-oxopentanoate <-> 2-Oxoglutarate; Oxoglutaric acid; 2-Ketoglutaric acid; alpha-Ketoglutaric acid + L-Isoleucine; 2-Amino-3-methylvaleric acid in the cytoplasm. branched-chain amino acid aminotransferase (EC 2.6.1.42), encoded by Q5NP23 or Q5NRB5.
- L-Glutamate; L-Glutamic acid; L-Glutaminic acid; Glutamate + 3-Methyl-2-oxobutanoic acid; 3-Methyl-2-oxobutyric acid; 3-Methyl-2-oxobutanoate; 2-Oxo-3-methylbutanoate; 2-Oxoisovalerate; 2-Oxoisopentanoate; alpha-Ketovaline; 2-Ketovaline; 2-Keto-3-methylbutyric acid <-> 2-Oxoglutarate; Oxoglutaric acid; 2-Ketoglutaric acid; alpha-Ketoglutaric acid + L-Valine; 2-Amino-3-methylbutyric acid in the cytoplasm. branched-chain amino acid aminotransferase (EC 2.6.1.42), encoded by Q5NP23 or Q5NRB5.
- (R)-2,3-Dihydroxy-3-methylbutanoate; (R)-2,3-Dihydroxy-isovalerate; (R)-2,3-Dihydroxy-isovaleric acid; (2R)-2,3-Dihydroxy-3-methylbutanoate -> H2O;Water + 3-Methyl-2-oxobutanoic acid; 3-Methyl-2-oxobutyric acid; 3-Methyl-2-oxobutanoate; 2-Oxo-3-methylbutanoate; 2-Oxoisovalerate; 2-Oxoisopentanoate; alpha-Ketovaline; 2-Ketovaline; 2-Keto-3-methylbutyric acid in the cytoplasm. dihydroxy-acid dehydratase (EC 4.2.1.9), encoded by Q5NLJ4.
- NAD+; NAD; Nicotinamide adenine dinucleotide; DPN; Diphosphopyridine nucleotide; Nadide; beta-NAD+ + (2R,3S)-3-Isopropylmalate; 3-Isopropylmalate; 3-Carboxy-2-hydroxy-4-methylpentanoate; 2-D-threo-Hydroxy-3-carboxy-isocaproate -> NADH; DPNH; Reduced nicotinamide adenine dinucleotide + H+;Hydron + (2S)-2-Isopropyl-3-oxosuccinate;3-Carboxy-4-methyl-2-oxopentanoate;2-Oxo-4-methyl-3-carboxypentanoate in the cytoplasm. 3-isopropylmalate dehydrogenase (EC 1.1.1.85), encoded by Q5NPQ9.

Genes: Q5NN11, Q5NLJ4, Q5NP33, Q5NP23, Q5NRB5, Q5NPQ9, Q5NRC5, Q5NRC4, Q9X5F8, Q5NPP9, Q5NNE7, Q5NNE6